Organism: Homo sapiens
Source: DisGeNet, disease

Members (15):
1. ALK, BUB1B, CNR1, DICER1, FGFR4, HRAS, IGF2, MYOD1, NBN, PMS2, PTCH1, PTMA, SLC67A1, TIMM10, VEGFA

Category: Rhabdomyosarcoma